EC 2.3.1.40: acyl-[acyl-carrier-protein]-phospholipid O-acyltransferase (BRENDA)
Reaction: an acyl-[acyl-carrier protein] + O-(2-acyl-sn-glycero-3-phospho)ethanolamine = an [acyl-carrier protein] + O-(1,2-diacyl-sn-glycero-3-phospho)ethanolamine
Class: Transferases > Acyltransferases > Transferring groups other than aminoacyl groups
Synonyms: acyl-acyl carrier protein (acyl-ACP) synthase, acyltransferase, acyl-[acyl carrier protein]-phospholipid
KEGG pathways: Glycerophospholipid metabolism

Protein in Escherichia coli: B [Taylor 1969]; aas (P31119) (K 12 derivates LCH 25, 26, 28, 55, 56) [Jackowski 1994]; studied in [Heath 1998]
Reaction and mechanism in Escherichia coli: acyl-[acyl-carrier protein] + O-(2-acyl-sn-glycero-3-phospho)-ethanolamine = [acyl-carrier protein] + O-(1,2-diacyl-sn-glycero-3-phospho)ethanolamine (bifunctional protein exhibits both 2-acylglycerophosphoethanolamine acyltransferase and acyl-acyl carrier protein synhtase activities in vitro) [Jackowski 1994, Heath 1998]
Substrates and products in Escherichia coli: acyl-(acyl-carrier protein) + O-(2-acyl-sn-glycero-3-phospho) ethanolamine -> (acyl-carrier protein) + O-(1,2-diacyl-sn-glycero-3-phospho) ethanolamine (specific for C1-position of glycerol-phosphate backbone, the acyl-component of the acyl-(acyl-carrier-protein) may be 3-hydroxydecanoate, 3-hydroxylaurate, 3-hydroxymyristate and 3-hydroxyoctanoate (tentatively identified)) [Taylor 1969]
Metals and ions in Escherichia coli: Mg2+ (activation, 0.2 M) [Taylor 1969]
Activators (+) in Escherichia coli: no stimulation by coenzyme A, ATP, GTP, UTP, glucosamine 1-phosphate, UDP-N-acetylglucosamine, Triton X-100, lipid A, alkaline treated lipid A or alkaline treated lipid A annealed with Escherichia coli phospholipids [Taylor 1969]
Localisation in Escherichia coli: particle-bound [Taylor 1969]; membrane (inner) [Jackowski 1994]; membrane [Heath 1998]
Variants in Escherichia coli: H36A (mutant lacks 2-acylglycerophosphoethanolamine acyltransferase activity, whereas it retains acyl-acyl carrier protein synthase activity) [Heath 1998]
pH optimum in Escherichia coli: 7.2 [Taylor 1969]
pH range in Escherichia coli: 5-10 (about half-maximal activity at pH 5.0, about 60% of maximal activity at pH 10.0) [Taylor 1969]
Temperature optimum in Escherichia coli: 37 °C (assay at) [Taylor 1969]
Thermal stability in Escherichia coli: 100 °C (inactivation after 2-5 min) [Taylor 1969]
Cloning in Escherichia coli: expression in Escherichia coli [Jackowski 1994]
Purification in Escherichia coli: partial, solubilization by sonic disruption [Taylor 1969]

Protein in Cucurbita moschata: squash [Nishida 1987]
Localisation in Cucurbita moschata: chloroplast stroma [Nishida 1987]
Source tissue in Cucurbita moschata: cotyledon (greening) [Nishida 1987]
Subunits in Cucurbita moschata: monomer (1 * 30000, isozyme AT1, 1 * 40000, isozymes AT2 and AT3, SDS-PAGE) [Nishida 1987]
Molecular weight in Cucurbita moschata: 30000 Da (isozyme AT1, gel filtration) [Nishida 1987]; 40000 Da (isozyme AT2 and isozyme AT3, gel filtration) [Nishida 1987]; 81000 Da [Nishida 1987]
pH optimum in Cucurbita moschata: pI at 4°C: 5.5 (isozyme AT3), 5.6 (isozyme AT2), 6.6 (isozyme AT1) [Nishida 1987]
Purification in Cucurbita moschata: acyl-carrier-protein affinity chromatography [Nishida 1987]

Protein in Escherichia coli B / ATCC 11303: B [Taylor 1969]
Substrates and products in Escherichia coli B / ATCC 11303: acyl-(acyl-carrier protein) + O-(2-acyl-sn-glycero-3-phospho) ethanolamine -> (acyl-carrier protein) + O-(1,2-diacyl-sn-glycero-3-phospho) ethanolamine (specific for C1-position of glycerol-phosphate backbone, the acyl-component of the acyl-(acyl-carrier-protein) may be 3-hydroxydecanoate, 3-hydroxylaurate, 3-hydroxymyristate and 3-hydroxyoctanoate (tentatively identified)) [Taylor 1969]

References:
[Taylor 1969] Taylor, S.S.; Heath, E.C. The incorporation of beta-hydroxy fatty acids into a phospholipid of Escherichia coli B (1969), J. Biol. Chem., 244, 6605-6616.
[Nishida 1987] Nishida, I.; Frentzen, M.; Ishizaki, O.; Murata, N. Purification of isomeric forms of acyl-[acyl-carrier-protein]:glycerol-3-phosphate acyltransferase from greening squash cotyledons (1987), Plant Cell Physiol., 28, 1071-1079.
[Jackowski 1994] Jackowski, S.; Jackson, P.D.; Rock, C.O. Sequence and function of the aas gene in Escherichia coli (1994), J. Biol. Chem., 269, 2921-2928.
[Heath 1998] Heath, R.J.; Rock, C.O. A conserved histidine is essential for glycerolipid acyltransferase catalysis (1998), J. Bacteriol., 180, 1425-1430.